Curated chemical-gene interactions, Comparative Toxicogenomics Database
Organism: Fundulus heteroclitus

The compound results in increased expression of mRNA:
- IGF1, IGF1R (PMID 28237603)

Effects on cell and tissue processes:
- the compound results in decreased positive regulation of multicellular organism growth (PMID 28237603)

Compound: Arsenicals (MeSH D001152)
